Reaction: xanthine + NH4(+) = guanine
Not balanced or not checked.
Compounds:
- xanthine (MNXM174; chebi:17712), C5H4N4O2, charge 0, SMILES O=C1NC(=O)C2=C(NC=N2)N1
- NH4(+) (MNXM729302; chebi:28938), H4N, charge 1, SMILES [H][N+]([H])([H])[H]
- guanine (MNXM733114; chebi:16235), C5H5N5O, charge 0, SMILES NC1=NC2=C(N=CN2)C(=O)N1

The same reaction in each source database:
- ModelSEED: Guanine = NH3 + XAN

Names: GUANINE-DEAMINASE-RXN; reac_403

Source identifiers: ModelSEED rxn30692
MetaNetX MNXR179350
